cis-zeatin-7-N-glucoside (cpd24526) in ModelSEED biochemistry

formula C16H23N5O6, charge 0, mass 381.0; SMILES C/C(=C\CNc1ncnc2ncn([C@H]3O[C@H](CO)[C@@H](O)[C@H](O)[C@H]3O)c12)CO; InChIKey HTDHRCLVWUEXIS-GIHYWFGSSA-N

MetaCyc CPD-4618

Formed in:
- cis-Zeatin + UDP-GLUCOSE <=> UDP + H+ + cis-zeatin-7-N-glucoside (rxn23998, EC 2.4.1.-)
- UDP-glucose + cis-Zeatin <=> UDP + H+ + cis-zeatin-7-N-glucoside (rxn23999, EC 2.4.1.-)